Cargo recognition for clathrin-mediated endocytosis

Organism: Homo sapiens
Source: Reactome R-HSA-8856825

Part of: Clathrin-mediated endocytosis

Recruitment of plasma membrane-localized cargo into clathrin-coated endocytic vesicles is mediated by interaction with a variety of clathrin-interacting proteins collectively called CLASPs (clathrin-associated sorting proteins). CLASP proteins, which may be monomeric or tetrameric, are recruited to the plasma membrane through interaction with phosphoinsitides and recognize linear or conformational sequences or post-translational modifications in the cytoplasmic tails of the cargo protein. Through bivalent interactions with clathrin and/or other CLASP proteins, they bridge the recruitment of the cargo to the emerging clathrin coated pit (reviewed in Traub and Bonifacino, 2013). The tetrameric AP-2 complex, first identified in early studies of clathrin-mediated endocytosis, was at one time thought to be the primary CLASP protein involved in cargo recognition at the plasma membrane, and indeed plays a key role in the endocytosis of cargo carrying dileucine- or tyrosine-based motifs.
A number of studies have been performed to test whether AP-2 is essential for all forms of clathrin-mediated endocytosis (Keyel et al, 2006; Motely et al, 2003; Huang et al, 2004; Boucrot et al, 2010; Henne et al, 2010; Johannessen et al, 2006; Gu et al, 2013; reviewed in Traub, 2009; McMahon and Boucrot, 2011). Although depletion of AP-2 differentially affects the endocytosis of different cargo, extensive depletion of AP-2 through RNAi reduces clathrin-coated pit formation by 80-90%, and the CCPs that do form still contain AP-2, highlighting the critcical role of this complex in CME (Johannessen et al, 2006; Boucrot et al, 2010; Henne et al, 2010).
In addition to AP-2, a wide range of other CLASPs including proteins of the beta-arrestin, stonin and epsin families, engage sorting motifs in other cargo and interact either with clathrin, AP-2 or each other to facilitate assembly of a clathin-coated pit (reviewed in Traub and Bonifacino, 2013).
PMID: 24186068, 20485680, 12952941, 16870701, 16382132, 14985334, 20448150, 19696796, 23482940

Steps, following the curated links (steps without a link are placed after those that make their inputs):

Step 1. STON2 is neddylated
STON2 is post-translationally neddylated by an unknown enzyme. Neddylation appears to contribute to STON2 destabilization, possibly by promoting its subsequent ubiquitination and degradation. Decreased STON2 protein levels are associated with increased plasma membrane levels of SYT1, reflecting a defect in its STON2-mediated recapture through endocytosis (Granata et al, 2011).
Inputs: NEDD8(1-81) + STON2,1
Outputs: NEDD8-STONs
Location: cytosol
Where:
  STON2,1 = any of STON2, STON1
  NEDD8-STONs = any of NEDD8-STON2, NEDD8-STON1
  NEDD8-STON2: with neddylated lysine
  NEDD8-STON1: with neddylated lysine
PMID: 21102408
Leads to: step 2

Step 2. NEDD8-STON binds TOR1 hexamer and COP9 complex
STON2 protein levels are stabilized by deneddylation, restoring the endocytic uptake of SYT1. Deneddylation is mediated by TOR1A and the CSN4 subunit of the COP9 signalosome, both of which directly bind to STON2 (Granata et al, 2011).
Inputs: COP9 + NEDD8-STONs + TOR1 hexamer
Outputs: NEDD8-STONs:TOR1 hexamer:COP9
Location: cytosol
Where:
  COP9 = complex of COPS3, COPS2, COPS5, COPS6, COPS4, COPS8, GPS1, COP9 signalosome complex subunit 7
  COP9 signalosome complex subunit 7 = any of COPS7A, COPS7B
  TOR1 hexamer = any of TOR1A hexamer, TOR1B hexamer
  TOR1A hexamer = complex of 6 TOR1A
  TOR1B hexamer = complex of 6 TOR1B
  NEDD8-STONs:TOR1 hexamer:COP9 = complex of COP9, NEDD8-STONs, TOR1 hexamer
PMID: 21102408
Leads to: step 3

Step 3. COP9 and TOR1 deneddylate STON2
Deneddylation of STON2 by TOR1A and the COP9 signalosome stabilize the protein, allowing it to function in the endocytosis of cargo such as the SYT proteins (Granata et al, 2011).
Inputs: NEDD8-STONs:TOR1 hexamer:COP9
Outputs: COP9 + NEDD8(1-81) + STON2,1 + TOR1 hexamer
Location: cytosol
Enzyme or catalyst: NEDD8-STONs:TOR1 hexamer:COP9, deNEDDylase activity (active unit: COPS4)
PMID: 21102408

Step 4. STON2 binds SYT proteins
Stonin2 (STON2) is a member of a conserved family of adaptor proteins that retrieve plasma-membrane localized synaptic vesicle proteins such as the synaptotagmin (SYT) family after synaptic vesicle release (reviewed in Maritzen et al, 2010). STON2 has a C-terminal mu homology domain that is 30% identical to that of AP-2, and interaction with SYT1 depends on this domain (Jung et al, 2007). STON2 also interacts with the AP2 complex through the STON2 WxxF motifs, and mutation of these residues abrogates SYT1 endocytosis (Walther et al, 2001; Walther et al, 2004; Diril et al, 2006). In addition, STON2 may also interact with other components of the emerging clathrin-coated pit, including EPS15 and ITSN1 (Martina et al, 2001; Rumpf et al, 2008). Although STON2 has been best studied in the context of SYT1 endocytosis, it also interacts with SYT2 and SYT9, and weakly with SYT8 and SYT11 (Diril et al, 2006). Mammalian cells contain another family member, STON1, which may also play a role in synaptic vesicle protein endocytosis, but its role and localization are not as well characterized.
Inputs: SYT dimers [plasma membrane] + STON2,1 [cytosol]
Outputs: STON2,1:SYT dimers [plasma membrane]
Where:
  SYT dimers = any of SYT1 dimer, SYT2 dimer, SYT9 dimer, SYT11 dimer, SYT8 dimer
  SYT1 dimer = complex of 2 SYT1
  SYT2 dimer = complex of 2 SYT2
  SYT9 dimer = complex of 2 SYT9
  SYT11 dimer = complex of 2 SYT11
  SYT8 dimer = complex of 2 SYT8
  STON2,1:SYT dimers = complex of SYT dimers, STON2,1
PMID: 19732400, 18166656, 11454741, 14726597, 16459302
Leads on, in another pathway, to: CLASP proteins and cargo are recruited to the nascent clathrin-coated pit (in Clathrin-mediated endocytosis)

Step 5. AP2 binds chlorpromazine
The human adaptor protein complex 2 (AP2) is involved in clathrin-dependent endocytosis in which cargo proteins are incorporated into vesicles surrounded by clathrin (clathrin-coated vesicles, CCVs) which are destined for fusion with the early endosome. Chlorpromazine was the first antipsychotic drug developed for the treatment of schizophrenia. Chlorpromazine is a cationic amphiphilic drug that disrupts clathrin-mediated endocytosis by inhibiting the relocation of clathrin and AP2 from the cell surface (Inoue et al. 2007, Yao et al. 2002). Chlorpromazine may also inhibit the replication of MERS and SARS viruses.
Inputs: AP-2 Complex + chlorpromazine
Outputs: AP2:chlorpromazine
Location: cytosol
Where:
  AP-2 Complex = complex of AP2S1, Adaptor protein complex 2 (AP-2) large adaptins, AP2M1, AP2B1
  Adaptor protein complex 2 (AP-2) large adaptins = any of AP2A2(1-939), AP2A1
  chlorpromazine = chlorpromazine [Guide to Pharmacology:83]
  AP2:chlorpromazine = complex of AP-2 Complex, chlorpromazine
PMID: 17522231, 12429842

Step 6. AP-2 directly binds some endocytic cargo
AP-2 is a heterotetrameric complex that was originally identified as a factor required to help assemble clathrin at the plasma membrane to promote endocytosis (Keen et al, 1987; reviewed in Robinson, 2015). In addition to its structural role, AP-2 also contributes to cargo recognition and recruitment through direct binding of tyrosine- and dileucine-based sorting motifs in the cytoplasmic tails of cargo such as the transferrin receptor, cation dependent and independent mannose-6-phosphate receptors, CFTR, CD3 and CD4 proteins, glucose transporters and the viral Nef protein, among many others (Collawn et al, 1990; Jadot et al, 1992; Storch and Braulke, 2001; Ohno et al, 1995; Letourneur and Klausner, 1992; Kelly et al, 2008; Schmidt et al, 2006; Doray et al, 2007; Chaudhuri et al, 2007; Lindwasser et al, 2008; Collaco et al, 2010; Fu et al, 2012; reviewed in Traub and Bonifacino, 2013). Both membrane recruitment and interaction of AP-2 with the sorting signals of cargo are mediated by the large 'trunk' domain of AP-2, made up of the medium and small subunits and the N-terminal domains of the 2 large subunits (Collins et al, 2002; Heuser and Keen, 1988; Owen and Evans, 1998; Kelly et al, 2008; reviewed in Traub and Bonifacino, 2013).
AP-2 also facilitates the recruitment of many other endocytic cargo indirectly by binding to CLASP proteins (clathrin associated sorting proteins) that themselves interact with cargo (Schmid et al, 2006; Edeling et al, 2006; reviewed in Traub and Bonifacino, 2013). CLASP proteins generally interact with AP-2 through the globular 'beta-2 ear', one of 2 ear domains made up of the C-terminal regions of the two large subunits (reviewed in Owen, 2004; Schmid and McMahon, 2007).
Inputs: AP-2 Complex [cytosol] + AP-2 cargo [plasma membrane]
Outputs: AP-2:cargo [plasma membrane]
Inhibitors (-): AP2:chlorpromazine [cytosol]
Where:
  AP-2 cargo = any of AP-2 YXXPhi cargo, AP-2 dileucine-containing cargo
  AP-2 YXXPhi cargo = any of KIAA0319 dimer, holoTF:TFRC dimer, IGF2R, TGOLN2, SLC18A3, M6PR, PolyUb-CFTR, IL7R
  KIAA0319 dimer = complex of 2 KIAA0319
  holoTF:TFRC dimer = complex of TFRC dimer, 2 holoTF
  TFRC dimer = complex of 2 TFRC(1-760)
  holoTF = complex of apoTF, 2 Fe3+
  PolyUb-CFTR: with ubiquitinylated lysine
  AP-2 dileucine-containing cargo = any of CD3D, CD3G, VAMP4, CD4, SLC2A8, SCARB2
  AP-2:cargo = complex of AP-2 Complex, AP-2 cargo
PMID: 16723738, 9812899, 16516836, 20351096, 7569928, 1535555, 2257624, 26403691, 21995445, 2890644, 15473838, 24186068, 11071885, 19140243, 12086608, 1317852, 3417785, 17360967, 18032517, 17713526, 17267500, 16903783
Leads on, in another pathway, to: CLASP proteins and cargo are recruited to the nascent clathrin-coated pit (in Clathrin-mediated endocytosis)

Step 7. ARRB bind GPCRs
Beta arrestins 1 and 2 are required for the endocytosis and downregulation of numerous GPCRs including ADRB2, CHRM2, FZD, C5aR and many others (Ferguson et al, 1995; Goodman et al, 1995; Chen et al, 2003; Gurevich et al, 1995; Braun et al, 2003; reviewed in Kovacs et al, 2009; Traub and Bonifacino, 2013). Beta-arrestin mediated downregulation of GPCRs is modulated by receptor phosphorylation status (see for instance Fessart et al, 2007; Braun et al, 2003; reviewed in Gurevich and Gurevich, 2006). In addition to recognizing GPCR cargo, beta-arrestins also bind directly to the AP-2 complex, thus mediating the recruitment of cargo into nascent clathrin coated vesicles (Edeling et al, 2006; Schmid et al, 2006; reviewed in Traub and Bonifacino, 2013; Kang et al, 2014). A recent study has shown that in addition to mediating GPCR endocytosis, beta-arrestin2 can be recruited to CCPs after dissociation from ADRB2 to promote MAPK signaling, highlighting a role for CCPs as signaling microdomains (Eichel et al, 2016).
Inputs: ARRB-binding GPCRs [plasma membrane] + ARRB [cytosol]
Outputs: ARRB:ARRB-binding GPCRs [plasma membrane]
Where:
  ARRB-binding GPCRs = any of CHRM2, WNT5A:FZD4:p-DVL2, p-AVPR2:AVP(20-28), pS-ADRB2:Catecholamine, AGTR1, TACR1
  WNT5A:FZD4:p-DVL2 = complex of N4GlycoAsn-PalmS-WNT5A:FZD4, p-DVL2
  N4GlycoAsn-PalmS-WNT5A:FZD4 = complex of FZD4, palmitoleyl-N-glycosyl WNT5A
  palmitoleyl-N-glycosyl WNT5A: with N4-glycosyl-L-asparagine, O-palmitoleyl-L-serine at 244
  p-DVL2: with phosphorylated residue
  p-AVPR2:AVP(20-28) = complex of AVP(20-28), p-AVPR2
  p-AVPR2: with phosphorylated residue
  pS-ADRB2:Catecholamine = complex of pS-ADRB2, ADR, NAd
  pS-ADRB2: with O-phospho-L-serine
  ADR, NAd = any of ADR, NAd
  ADR = (R)-adrenaline(1+)
  NAd = (R)-noradrenaline(1+)
  ARRB = any of ARRB1, ARRB2
  ARRB:ARRB-binding GPCRs = complex of ARRB-binding GPCRs, ARRB
PMID: 26829388, 16516836, 24680432, 16460808, 8553074, 7822302, 12464600, 19853559, 24186068, 12958364, 8837779, 17456551, 16903783
Leads to: step 8
Leads on, in another pathway, to: CLASP proteins and cargo are recruited to the nascent clathrin-coated pit (in Clathrin-mediated endocytosis)

Step 8. ARBB recruits GPCRs into clathrin-coated pits
Interaction between beta-arrestins and components of the clathrin-coat mediate the recruitment of GPCRs into nascent clathrin-coated pits (Shenoy et al, 2001; Goodman et al, 1997; Goodman et al, 1997; Laporte et al, 1999; reviewed in Gurevich and Gurevich, 2006). In the case of the V2 vasopressin receptor (AVPR2) and the beta-2 adrenergic receptor (ADRB2), this beta-arrestin-mediated recruitment into clathrin-coated pits is negatively regulated by UBQLN2, possibly through competition for binding to the UIM-containing proteins such as EPS15, EPN1 and EPN2 (N'Diaye et al, 2008).
Inputs: ARRB:ARRB-binding GPCRs + PI(4,5)P2:p-T156 AP-2:clathrin:FCHO1,2:ITSNs:EPS15:REPS1:SGIP1:NECAPs:AAK1
Outputs: ARBBs:ARBB-binding GPCRs:clathrin-coated pit
Location: plasma membrane
Inhibitors (-): UBQLN2:UIM-containing proteins [cytosol]
Where:
  PI(4,5)P2:p-T156 AP-2:clathrin:FCHO1,2:ITSNs:EPS15:REPS1:SGIP1:NECAPs:AAK1 = complex of SGIP1, NECAPs, 3 p-T156 AP-2 Complex, PIP2, 2 clathrin triskelion, FCHO1,2 dimer, REPS1, AAK1, Eps15, ITSNs
  NECAPs = any of NECAP1, NECAP2
  p-T156 AP-2 Complex = complex of AP2S1, Adaptor protein complex 2 (AP-2) large adaptins, AP2B1, p-T156 AP2M1
  p-T156 AP2M1: with O-phospho-L-threonine at 156
  PIP2 = 1-phosphatidyl-1D-myo-inositol 4,5-bisphosphate(5-)
  clathrin triskelion = complex of 3 Clathrin heavy chain, 3 Clathrin light chains
  Clathrin heavy chain = any of CLTC, CLTCL1
  Clathrin light chains = any of CLTA, CLTB
  FCHO1,2 dimer = any of FCHO1 dimer, FCHO2 dimer
  FCHO1 dimer = complex of 2 FCHO1
  FCHO2 dimer = complex of 2 FCHO2
  ITSNs = any of ITSN1, ITSN2
  ARBBs:ARBB-binding GPCRs:clathrin-coated pit = complex of ARRB:ARRB-binding GPCRs, PI(4,5)P2:p-T156 AP-2:clathrin:FCHO1,2:ITSNs:EPS15:REPS1:SGIP1:NECAPs:AAK1
  UBQLN2:UIM-containing proteins = complex of UBQLN2, EPS15,EPN1,EPN2
  EPS15,EPN1,EPN2 = any of Eps15, EPN1, EPN2
PMID: 10097102, 11588219, 18199683, 9169477, 16460808, 8837779
Leads on, in another pathway, to: CLASP proteins and cargo are recruited to the nascent clathrin-coated pit (in Clathrin-mediated endocytosis)

Step 9. ADBRK1,2 phosphorylate AVPR2
AVPR2 is phosphorylated by ADBRK1 and 2 in an agonist-dependent manner as a prerequisite for beta-arrestin binding and endocytosis (Ren et al, 2005; reviewed in Gurevich and Gurevich, 2006).
Inputs: AVPR2:AVP(20-28) [plasma membrane] + ATP [cytosol]
Outputs: ADP [cytosol] + p-AVPR2:AVP(20-28) [plasma membrane]
Enzyme or catalyst: ADBRK1,2 [cytosol], beta-adrenergic receptor kinase activity (EC 2.7.11.15)
Where:
  AVPR2:AVP(20-28) = complex of AVPR2, AVP(20-28)
  ADBRK1,2 = any of GRK3, p-S29-ADRBK1 (GRK2)
  p-S29-ADRBK1 (GRK2): with O-phospho-L-serine at 29
PMID: 15671180

Step 10. AGFG1 binds VAMP7
AGFG1, also known as HRB (HIV-1 Rev-binding), is a clathrin adaptor and ArfGAP that interacts with the R-SNARE VAMP7 to mediate its endocytosis from the plasma membrane (Pryor et al, 2008; Chaineau et al, 2008). AGFG1 also interacts with a number of other endocytic proteins such as EPS15, EPS15R, FCHos and ITSNs (Doria et al, 1999; Salcini et al, 1997; Schmid et al, 2006; Umasankar et al, 2012).
Inputs: AGFG1 [cytosol] + VAMP7 [plasma membrane]
Outputs: AGFG1:VAMP7 [plasma membrane]
Where:
  AGFG1:VAMP7 = complex of AGFG1, VAMP7
PMID: 18775314, 9303539, 22484487, 18819912, 10613896, 16903783
Leads on, in another pathway, to: CLASP proteins and cargo are recruited to the nascent clathrin-coated pit (in Clathrin-mediated endocytosis)

Step 11. Epsin family proteins bind ubiquitinated cargo
Some membrane cargo is sorted into clathrin-coated pits after ubiquitination of the cytosolic domain (reviewed in Piper et al 2014). Ubiquitinated cargo is recognized by adaptor proteins such as EPS15, EPN1 and EPN2 that contain ubiquitin-binding domains and also interact with components of the clathrin coat (Chen et al, 1998; Rosenthal et al, 1999; Polo et al, 2002; Shih et al, 2002; Haglund et al, 2003; Schmid et al, 2006; reviewed in Sen et al, 2012; Piper et al, 2014). A number of receptor tyrosine kinases, including EGFR, VEGFR, FGFR and others undergo ubiquitination at the plasma membrane, triggering endocytosis. Internalized RTKs can undergo recycling or degradation, the latter of which serves to terminate signaling (reviewed in Sorkin and von Zastrow, 2009; Haglund and Dikic, 2012). Ubiquitin-based sorting into CCPs appears to be dynamic as deubiquitinases have been identified as components of some CCPs (Weinberg and Drubin, 2014).
Inputs: ubiquitinated cargo [plasma membrane] + EPS15,EPN1,EPN2 [cytosol]
Outputs: EPS15,EPN1,EPN2:ubiquitinated cargo [plasma membrane]
Where:
  ubiquitinated cargo = any of EGF-like ligands:Ub-p-6Y-EGFR:p-Y371-CBL:GRB2:REPS2, EGF-like ligands:p-6Y-EGFR:p-Y371-CBL:GRB2:CIN85:Endophilin:Epsin:EPS15L1:p-EPS15:HGS:STAM:Clathrin
  EGF-like ligands:Ub-p-6Y-EGFR:p-Y371-CBL:GRB2:REPS2 = complex of REPS2, EGF:Phospho-EGFR (Y1069) dimer Ubiquitinated:Phospho-CBL:GRB2
  EGF:Phospho-EGFR (Y1069) dimer Ubiquitinated:Phospho-CBL:GRB2 = complex of 2 EGF-like ligands, 2 p-Y371-CBL:GRB2, 2 p-6Y-EGFR, 2 ubiquitin
  EGF-like ligands = any of EGF, TGFA(40-89), AREG(101-187), EPGN(23-154), BTC(32-111), EREG(63-108), HBEGF(63-148)
  p-Y371-CBL:GRB2 = complex of p-Y371-CBL, GRB2-1
  p-Y371-CBL: with O4'-phospho-L-tyrosine at 371
  p-6Y-EGFR: with O4'-phospho-L-tyrosine at 1016, O4'-phospho-L-tyrosine at 1069, O4'-phospho-L-tyrosine at 1092, O4'-phospho-L-tyrosine at 1110, O4'-phospho-L-tyrosine at 1172, O4'-phospho-L-tyrosine at 1197
  ubiquitin = any of RPS27A(1-76), UBA52(1-76), UBB(1-76), UBB(77-152), UBB(153-228), UBC(1-76), UBC(77-152), UBC(153-228), UBC(229-304), UBC(305-380), UBC(381-456), UBC(457-532), UBC(533-608), UBC(609-684)
  EGF-like ligands:p-6Y-EGFR:p-Y371-CBL:GRB2:CIN85:Endophilin:Epsin:EPS15L1:p-EPS15:HGS:STAM:Clathrin = complex of EPN1, CIN85:endophilin, 2 GRB2-1, 2 EGF-like ligands, EPS15L1, Clathrin:AP-2 complex, 2 p-6Y-EGFR, p-Eps15:HGS:STAM, 2 p-Y371-CBL
  CIN85:endophilin = complex of SH3KBP1 tetramer, SH3GLs
  SH3KBP1 tetramer = complex of 4 SH3KBP1
  SH3GLs = any of SH3GL2 dimer, SH3GL1 dimer, SH3GL3 dimer
  SH3GL2 dimer = complex of 2 SH3GL2
  SH3GL1 dimer = complex of 2 SH3GL1
  SH3GL3 dimer = complex of 2 SH3GL3
  Clathrin:AP-2 complex = complex of 3xCLTA:3xCLTC, AP-2 complex
  3xCLTA:3xCLTC = complex of 3 CLTA, 3 CLTC
  AP-2 complex = complex of Adaptor protein complex 2 (AP-2) large adaptins, AP2M1, AP2B1, AP2S1
  p-Eps15:HGS:STAM = complex of HGS, p-Y849 EPS15, STAM
  p-Y849 EPS15: with O4'-phospho-L-tyrosine at 849
  STAM = any of STAM, STAM2
  EPS15,EPN1,EPN2:ubiquitinated cargo = complex of ubiquitinated cargo, EPS15,EPN1,EPN2
PMID: 11988742, 12717448, 10567358, 19696798, 11919637, 24746795, 9723620, 22942912, 24384571, 16903783, 22357968
Leads on, in another pathway, to: CLASP proteins and cargo are recruited to the nascent clathrin-coated pit (in Clathrin-mediated endocytosis)

Step 12. UBQLNs bind UIM-containing adaptor proteins
UBQLN proteins, also known as PLIC (protein linking IAP to cytoskeleton), are a family of four proteins with known roles in targeting ubiquitinated proteins to the proteasome (Mah et al, 2000; Kleijnen et al, 2000; Funakoshi et al, 2002). More recently, UBQLN proteins have been shown to play roles in the regulation of GPCR signaling (N'Diaye and Brown, 2003; Regan-Klapisz et al, 2005; N'Diaye et al, 2008). The ubiquitously expressed UBQLN1 and 2 both interact with UIM-domain containing proteins such as EPS15; the interaction is mediated by the UBQLN C-terminal UbL domain (Regan-Klapisz et al, 2005; N'Diaye et al, 2008). In the case of UBQLN2, interaction with UIM-containing proteins is required for UBQLN2 to negatively regulate clathrin-mediated endocytosis of GPCRs (N'Diaye et al, 2008).
Inputs: EPS15,EPN1,EPN2 + UBQLN2,1
Outputs: UNQLNs:UIM proteins
Location: cytosol
Where:
  UBQLN2,1 = any of UBQLN2, UBQLN1
  UNQLNs:UIM proteins = complex of EPS15,EPN1,EPN2, UBQLN2,1
PMID: 18199683, 14662753, 11076969, 16159959, 10983987

Step 13. DAB2 binds LRP2
DAB2 interacts by coimmunoprecipitation with the LDL receptor family protein LRP2 (also known as Megalin) through the third intracellular NPxY motif of LRP2 (Gallagher et al, 2004; Oleinikov et al, 2000). While the functional significance of this interaction remains to be elucidated, Dab2-/- mice show phenotypes consistent with reduced LRP2 endocytosis, suggesting that the interaction may help to sort LRP2 into clathrin-coated pits (Morris et al, 2002; Mishra et al, 2002).
Inputs: DAB2 [cytosol] + LRP2 [plasma membrane]
Outputs: LRP2:DAB2 [plasma membrane]
Where:
  LRP2:DAB2 = complex of DAB2, LRP2
PMID: 10769163, 15134832, 12234931, 11927540
Leads on, in another pathway, to: CLASP proteins and cargo are recruited to the nascent clathrin-coated pit (in Clathrin-mediated endocytosis)

Step 14. LDLR is bound by DAB2 and ARH
Internalization of the low density lipoprotein receptor (LDLR) depends on the recognition of its atypical FDNPVY sequence by the CLASP (clathrin-associated sorting protein) LDLRAP1 (also known as ARH) and DAB2, which may be functionally redundant (Chen et al, 1990; Morris et al, 2001; Mishra et al, 2002a; He et al, 2002; Mishra et al, 2002b; Zhou et al, 2003; Mishra et al, 2005). Both DAB2 and LDLRAP1 also interact with both clathrin and AP-2 as well as with PI(4,5)P2 in the plasma membrane (Morris et al, 2001; Mishar et al, 2002a; He et al, 2002; Mishra et al, 2002b; Zhou et al, 2003). Consistent with the notion that cargo contributes to the regulation of CCP formation, overexpression of LDLR results in an increase in abortive CCP turnover, a decrease in the rate of CCP maturation and an increase in CCP size in an LDLRAP1- and DAB2-dependent manner (Mettlen et al, 2010).
Inputs: DAB2,LDLRAP1 [cytosol] + LDL:LDLR complex [plasma membrane]
Outputs: DAB2,LDLRAP1:LDLR:LDL [plasma membrane]
Where:
  DAB2,LDLRAP1 = any of LDLRAP1, DAB2
  LDL:LDLR complex = complex of LDLR, LDL
  LDL = complex of 1500 cholesterol ester, 690 PL, 170 TAGs, APOB(28-4563), 670 CHOL
  cholesterol ester = cholesteryl ester
  PL = phospholipid
  TAGs = triglyceride
  CHOL = cholesterol
  DAB2,LDLRAP1:LDLR:LDL = complex of DAB2,LDLRAP1, LDL:LDLR complex
PMID: 1968060, 12944396, 11247302, 12221107, 15728179, 20231386, 12451172, 12234931
Leads on, in another pathway, to: CLASP proteins and cargo are recruited to the nascent clathrin-coated pit (in Clathrin-mediated endocytosis)

Step 15. PICALM binds R-SNAREs
PICALM is a phosphatidylinositol-binding clathrin assembly protein that interacts with PI(4,5)P2 and clathrin and plays a role in recruiting clathrin and AP-2 to nascent coated pits at the plasma membrane (Tebar et al, 1999). In addition, PICALM binds directly to a number of R-SNAREs, including VAMP2,3 and 8 to mediate their inclusion in clathrin-coated pits and subsequent recycling to the endosome where they function (Miller et al, 2011).
Inputs: PICALMs [cytosol] + VAMP2,3,8 [plasma membrane]
Outputs: PICALM:VAMP2,3,8 [plasma membrane]
Where:
  PICALMs = any of PICALM, SNAP91
  VAMP2,3,8 = any of VAMP2, VAMP3, VAMP8
  PICALM:VAMP2,3,8 = complex of PICALMs, VAMP2,3,8
PMID: 22118466, 10436022
Leads on, in another pathway, to: CLASP proteins and cargo are recruited to the nascent clathrin-coated pit (in Clathrin-mediated endocytosis)

Participating genes (105): AAK1, ADRB2, AGFG1, AGTR1, AP2A1, AP2A2, AP2B1, AP2M1, AP2S1, APOB, AREG, ARRB1, ARRB2, AVP, AVPR2, BTC, CBL, CD3D, CD3G, CD4, CFTR, CHRM2, CLTA, CLTB, CLTC, CLTCL1, COPS2, COPS3, COPS4, COPS5, COPS6, COPS7A, COPS7B, COPS8, DAB2, DVL2, EGF, EGFR, EPGN, EPN1, EPN2, EPS15, EPS15L1, EREG, FCHO1, FCHO2, FZD4, GPS1, GRB2, GRK2, GRK3, HBEGF, HGS, IGF2R, IL7R, ITSN1, ITSN2, KIAA0319, LDLR, LDLRAP1, LRP2, M6PR, NECAP1, NECAP2, NEDD8, PICALM, REPS1, REPS2, RPS27A, SCARB2, SGIP1, SH3GL1, SH3GL2, SH3GL3, SH3KBP1, SLC18A3, SLC2A8, SNAP91, STAM, STAM2, STON1, STON2, SYT1, SYT11, SYT2, SYT8, SYT9, TACR1, TF, TFRC, TGFA, TGOLN2, TOR1A, TOR1B, UBA52, UBB, UBC, UBQLN1, UBQLN2, VAMP2, VAMP3, VAMP4, VAMP7, VAMP8, WNT5A